Relations of Homo sapiens LINC02537 in Comparative Toxicogenomics Database, through Pathway Commons

LINC02537 is affected by malathion [PMID 37047231].